MNXR175414: deoxyribonucleic joinase

Reaction: diphosphate (MNXM11) + AMP (MNXM728294) = (deoxynucleotides)(m) (MNXM173955) + ATP (MNXM3)
Not balanced or not checked.
EC numbers: 6.5.1.1 (DNA ligase (ATP))

The same reaction in each source database:
- ModelSEED rxn19634 (deoxyribonucleic joinase; DNA joinase; DNA ligase; DNA ligase (ATP); DNA repair enzyme; DNA-LIGASE-ATP-RXN.c; DNA-joining enzyme; deoxyribonucleate ligase; deoxyribonucleic acid joinase; deoxyribonucleic acid ligase; deoxyribonucleic acid repair enzyme; deoxyribonucleic acid-joining enzyme; deoxyribonucleic ligase; deoxyribonucleic repair enzyme; deoxyribonucleic-joining enzyme; poly(deoxyribonucleotide):poly(deoxyribonucleotide) ligase (AMP-forming); polydeoxyribonucleotide synthase (ATP); polydeoxyribonucleotide synthetase (ATP); polynucleotide ligase; polynucleotide ligase (ATP); sealase): ATP + (deoxynucleotides)(m) = PPi + AMP
- ModelSEED rxn27836 (DNA repair enzyme; DNA joinase; DNA ligase; DNA ligase (ATP); DNA-LIGASE-ATP-RXN.n; DNA-joining enzyme; deoxyribonucleate ligase; deoxyribonucleic acid joinase; deoxyribonucleic acid ligase; deoxyribonucleic acid repair enzyme; deoxyribonucleic acid-joining enzyme; deoxyribonucleic joinase; deoxyribonucleic ligase; deoxyribonucleic repair enzyme; deoxyribonucleic-joining enzyme; poly(deoxyribonucleotide):poly(deoxyribonucleotide) ligase (AMP-forming); polydeoxyribonucleotide synthase (ATP); polydeoxyribonucleotide synthetase (ATP); polynucleotide ligase; polynucleotide ligase (ATP); sealase): ATP + (deoxynucleotides)(m) = PPi + AMP
